Acrolein
Bos taurus, Comparative Toxicogenomics Database, MeSH D000171

Acrolein results in increased expression of mRNA:
- CCL2, ICAM1, PECAM1, SELP (PMID 17982132)
- HMOX1 (PMID 16480751)

Acrolein results in increased expression of protein:
- ICAM1, SELP (PMID 17982132)
- HMOX1 (PMID 16480751)

Acrolein affects the metabolism of protein:
- ALB (PMID 10905545)
- PAEP (PMID 17226935)

Acrolein results in decreased activity of protein:
- GSR (PMID 9175718)
- P4HB (PMID 16097806)

Acrolein results in increased metabolism of protein:
- ALB (PMID 23220588)

Acrolein results in increased activity of protein:
- HMOX1 (PMID 16480751)

Acrolein binds to protein:
- INS (PMID 17803267)

Acrolein results in increased phosphorylation of protein:
- JUN (PMID 17982132)

Acrolein affects the localization of protein:
- NFE2L2 (PMID 16480751)

Acrolein results in decreased phosphorylation of protein:
- NFKBIA (PMID 17982132)

Interactions in context:
- Acetylcysteine inhibits the reaction [Acrolein results in increased metabolism of ALB protein] (PMID 23220588)
- [Acrolein affects the metabolism of ALB protein] which results in decreased activity of GAPDH protein (PMID 12032148)
- [Acrolein affects the metabolism of ALB protein] which results in decreased sulfation of GAPDH protein (PMID 12032148)
- ALB protein affects the reaction [Acrolein affects the abundance of 1,N(2)-propanodeoxyguanosine] (PMID 19341237)
- Dihydralazine inhibits the reaction [Acrolein affects the metabolism of ALB protein] (PMID 14978244)
- Glutathione inhibits the reaction [[Acrolein affects the metabolism of ALB protein] which results in decreased activity of GAPDH protein] (PMID 12032148)
- Glutathione inhibits the reaction [Acrolein results in increased metabolism of ALB protein] (PMID 23220588)
- Hydralazine inhibits the reaction [Acrolein affects the metabolism of ALB protein] (PMID 10905545, 14978244)
- Mesna inhibits the reaction [Acrolein results in increased metabolism of ALB protein] (PMID 23220588)
- methoxyamine inhibits the reaction [Acrolein affects the metabolism of ALB protein] (PMID 14978244)
- Penicillamine inhibits the reaction [Acrolein results in increased metabolism of ALB protein] (PMID 23220588)
- sodium bisulfite inhibits the reaction [Acrolein results in increased metabolism of ALB protein] (PMID 23220588)
- sodium borohydride inhibits the reaction [Acrolein results in increased metabolism of ALB protein] (PMID 23220588)
- triethanolamine promotes the reaction [Acrolein affects the metabolism of ALB protein] (PMID 14565760)
- Tromethamine inhibits the reaction [Acrolein affects the metabolism of ALB protein] (PMID 14565760)
- Buthionine Sulfoximine promotes the reaction [Acrolein results in increased expression of HMOX1 protein] (PMID 16480751)
- Cycloheximide inhibits the reaction [Acrolein results in increased expression of HMOX1 protein] (PMID 16480751)
- Dactinomycin inhibits the reaction [Acrolein results in increased expression of HMOX1 protein] (PMID 16480751)
- Genistein inhibits the reaction [Acrolein results in increased expression of HMOX1 protein] (PMID 16480751)
- pyrazolanthrone inhibits the reaction [Acrolein results in increased expression of HMOX1 protein] (PMID 16480751)
- Acrolein inhibits the reaction [IL6 protein results in increased phosphorylation of STAT3 protein] (PMID 16413037, 17320913)
- [Acrolein binds to INS protein] which results in decreased uptake of Glucose (PMID 17803267)
- Acrolein promotes the reaction [RNASE1 protein binds to RNASE1 protein] (PMID 16368895)
- Hydralazine inhibits the reaction [Acrolein promotes the reaction [RNASE1 protein binds to RNASE1 protein]] (PMID 16368895)
- [SAO protein results in increased metabolism of Spermine] which results in increased abundance of Acrolein (PMID 16019149)

Effects on cell and tissue processes:
- Acrolein results in increased apoptotic process, in Brain, Microglia, Cells, Cultured (PMID 16019149)
